RMI 12330A
organism not stated, Comparative Toxicogenomics Database, MeSH C014925

Interactions in context:
- RMI 12330A inhibits the reaction [GNRH1 protein results in increased secretion of LHB protein] (PMID 19093727)
- RMI 12330A inhibits the reaction [GNRH2 protein results in increased secretion of LHB protein] (PMID 19093727)

Effects on cell and tissue processes:
- RMI 12330A inhibits the reaction [GNRH1 protein results in increased calcium-mediated signaling], in Gonadotrophs, Cells, Cultured (PMID 19093727)
- RMI 12330A inhibits the reaction [GNRH2 protein results in increased calcium-mediated signaling], in Gonadotrophs, Cells, Cultured (PMID 19093727)
